Organism: Danio rerio (Zebrafish) (Brachydanio rerio)

Member: Succinate dehydrogenase [ubiquinone] cytochrome b small subunit A, mitochondrial, gene sdhda, UniProt Q6DGM2
  Location: Mitochondrion inner membrane; Multi-pass membrane protein
  Function: Membrane-anchoring subunit of succinate dehydrogenase (SDH) that is involved in complex II of the mitochondrial electron transport chain and is responsible for transferring electrons from succinate to ubiquinone (coenzyme Q) (By similarity). SDH also oxidizes malate to the non-canonical enol form of oxaloacetate, enol-oxaloacetate. Enol-oxaloacetate, which is a potent inhibitor of the succinate dehydrogenase activity, is further isomerized into keto-oxaloacetate (By similarity).
  Evidence for the pathway: by similarity
Member: Succinate dehydrogenase [ubiquinone] cytochrome b small subunit B, mitochondrial, gene sdhdb, UniProt Q68FN7
  Location: Mitochondrion inner membrane; Multi-pass membrane protein
  Function: Membrane-anchoring subunit of succinate dehydrogenase (SDH) that is involved in complex II of the mitochondrial electron transport chain and is responsible for transferring electrons from succinate to ubiquinone (coenzyme Q) (By similarity). SDH also oxidizes malate to the non-canonical enol form of oxaloacetate, enol-oxaloacetate. Enol-oxaloacetate, which is a potent inhibitor of the succinate dehydrogenase activity, is further isomerized into keto-oxaloacetate (By similarity).
  Evidence for the pathway: by similarity

Sub-pathway: fumarate from succinate (eukaryal route)
Step 1 of 1: Succinate dehydrogenase [ubiquinone] flavoprotein subunit, mitochondrial, gene sdha, UniProt Q7ZVF3, EC 1.3.5.1, 1.1.5.-
  a ubiquinone + succinate = a ubiquinol + fumarate [RHEA:13713]
  (R)-malate + a quinone => enol-oxaloacetate + a quinol [RHEA:79827]
  (S)-malate + a quinone => enol-oxaloacetate + a quinol [RHEA:79831]
  Cofactors: FAD
  Regulation: Enol-oxaloacetate inhibits the succinate dehydrogenase activity.
  Location: Mitochondrion inner membrane; Peripheral membrane protein; Matrix side
  Function: Flavoprotein (FP) subunit of succinate dehydrogenase (SDH) that is involved in complex II of the mitochondrial electron transport chain and is responsible for transferring electrons from succinate to ubiquinone (coenzyme Q) (By similarity). SDH also oxidizes malate to the non-canonical enol form of oxaloacetate, enol-oxaloacetate. Enol-oxaloacetate, which is a potent inhibitor of the succinate dehydrogenase activity, is further isomerized into keto-oxaloacetate (By similarity).
  Evidence for the pathway: by similarity
Step 1 of 1: Succinate dehydrogenase [ubiquinone] iron-sulfur subunit, mitochondrial, gene sdhb, UniProt A5PL98, EC 1.3.5.1, 1.1.5.-
  a quinone + succinate = fumarate + a quinol [RHEA:40523]
  (R)-malate + a quinone => enol-oxaloacetate + a quinol [RHEA:79827]
  (S)-malate + a quinone => enol-oxaloacetate + a quinol [RHEA:79831]
  Cofactors: [2Fe-2S] cluster, [3Fe-4S] cluster, [4Fe-4S] cluster
  Regulation: Enol-oxaloacetate inhibits the succinate dehydrogenase activity.
  Location: Mitochondrion inner membrane; Peripheral membrane protein; Matrix side

Sub-pathway: (S)-malate from fumarate
Step 1 of 1: Fumarate hydratase, mitochondrial, gene fh, UniProt Q7SX99, EC 4.2.1.2
  fumarate + H2O => (S)-malate [RHEA:12460]
  (S)-malate => fumarate + H2O [RHEA:12460]
  Location: [Isoform Mitochondrial]: Mitochondrion. [Isoform Cytoplasmic]: Cytoplasm, cytosol. Nucleus. Chromosome
  Evidence for the pathway: by similarity

Sub-pathway: isocitrate from oxaloacetate
Step 1 of 2: Citrate synthase, mitochondrial, gene cs, UniProt Q7ZVY5, EC 2.3.3.1
  oxaloacetate + acetyl-CoA + H2O = citrate + CoA + H(+) [RHEA:16845]
  Location: Mitochondrion matrix

Pathway: tricarboxylic acid cycle (carbohydrate metabolism) in Danio rerio (Zebrafish) (Brachydanio rerio).
